Category: Primary Hyperthyroidism
Organism: Homo sapiens
Source: DisGeNet, disease

Members (9):
1. AQP1, CARTPT, CAT, GPX1, GSR, PON1, SOD1, SOD2, TSHR